Curated chemical-gene interactions, Comparative Toxicogenomics Database
Organism: Mus musculus

Interactions in context:
- the compound binds to and results in decreased activity of AHR protein (PMID 12093619, 12111005)
- the compound inhibits the reaction [Tetrachlorodibenzodioxin results in increased activity of CYP1A1 protein] (PMID 12093619)
- the compound inhibits the reaction [Tetrachlorodibenzodioxin results in increased expression of CYP1A1 mRNA] (PMID 12111005)
- the compound affects the reaction [Resveratrol results in decreased expression of SLC9A1 mRNA] (PMID 18951995)
- the compound affects the reaction [Resveratrol results in decreased expression of SLC9A1 protein] (PMID 18951995)

Compound: Phenanthrolines (MeSH D010618)
